Pathway: L-lysine biosynthesis via DAP pathway
Organism: Lachnoclostridium phytofermentans (strain ATCC 700394 / DSM 18823 / ISDg) (Clostridium phytofermentans)

Class: Amino-acid biosynthesis

Sub-pathway: (S)-tetrahydrodipicolinate from L-aspartate
Step 3 of 4: 4-hydroxy-tetrahydrodipicolinate synthase, gene dapA (Cphy_3482), UniProt A9KHY6, EC 4.3.3.7
  L-aspartate 4-semialdehyde + pyruvate = (2S,4S)-4-hydroxy-2,3,4,5-tetrahydrodipicolinate + H2O + H(+) [RHEA:34171]
  Location: Cytoplasm
  Evidence for the pathway: by sequence model

Sub-pathway: LL-2,6-diaminopimelate from (S)-tetrahydrodipicolinate (aminotransferase route)
Step 1 of 1: LL-diaminopimelate aminotransferase, gene dapL (Cphy_0631), UniProt A9KJ19, EC 2.6.1.83
  (2S,6S)-2,6-diaminopimelate + 2-oxoglutarate = (S)-2,3,4,5-tetrahydrodipicolinate + L-glutamate + H2O + H(+) [RHEA:23988]
  Cofactors: pyridoxal 5'-phosphate
  Function: Involved in the synthesis of meso-diaminopimelate (m-DAP or DL-DAP), required for both lysine and peptidoglycan biosynthesis. Catalyzes the direct conversion of tetrahydrodipicolinate to LL-diaminopimelate.
  Evidence for the pathway: by sequence model
